Effect of cytoplasmic glucose on the activity of MalQ and on glycogen-dependent endogenous induction
Glucose- and Glucokinase-Controlled mal Gene Expression in Escherichia coli . Christina Lengsfeld, et al. J Bacteriol. 2009 Feb;191(3):701-712. PMC2632087, F6

Effect of cytoplasmic glucose on the activity of MalQ and on glycogen-dependent endogenous induction. Shown is the pathway of glycogen degradation producing maltotriose, the inducer of MalT, the transcriptional activator of all mal genes. Glucosyl residues are indicated by small circles, horizontal lines between the circles indicate α(1-4) linkages, bent arrows indicate α(1-6) linkages. Unlinked arrows indicate the reducing end of the maltodextrins and glucose. Solid circles indicate the origin of maltotriose from glycogen and its further metabolism. (Lower left branch) In a glk mutant, glucose formed by the action of MalQ or by hydrolysis of glucose containing substrates (not shown) inhibit MalQ, preventing the removal of maltotriose, thus establishing high endogenous induction. (Lower right branch) Overexpression of Glk removes free glucose, allowing high MalQ activity. This leads to the removal of maltotriose by the formation of larger maltodextrins, thus causing the loss of MalT activation and a reduction in mal gene expression. Not shown here is the action of MalZ or the synthesis of glycogen.
